MNXR119327: reaction in the MetaNetX namespace

Reaction: 3-sulfinopropanoyl-CoA (MNXM146109) + a carboxylate (MNXM739617) = 3-sulfinopropanoate (MNXM147381) + an acyl-CoA (MNXM729253)
Not balanced or not checked.
EC numbers: 2.3.1

The same reaction in each source database:
- MetaCyc RXN-15375: 3-sulfinopropanoate + an acyl-CoA => 3-sulfinopropanoyl-CoA + a carboxylate
